Reaction: UDPglucose + Vomilenine <-> UDP + Raucaffricine (SABIO-RK)
Pathways: Biosynthesis of secondary metabolites; Indole alkaloid biosynthesis
KEGG Reaction: R05882